Organism: Bacillus halodurans C-125
Source: RegPrecise 3
Regulator type: Transcription factor
Regulation mode: repressor
Size: 13 genes in 3 operons
Method: comparative genomics reconstruction; positions are relative to the first gene's start codon

Regulated operons:
- ureA-ureB-ureC-ureE-ureF-ureG-ureD. Sites: TCGTTAGAAATCGTTACAT at -166 (score 4.8); CTGTAATCTTTTCTAACAA at -97 (score 4.6); TTGTCATCAAAGATAACAT at -62 (score 5). Genes: ureA (BH0252): Urease gamma subunit (EC 3.5.1.5); ureB (BH0253): Urease beta subunit (EC 3.5.1.5); ureC (BH0254): Urease alpha subunit (EC 3.5.1.5); ureE (BH0255): Urease accessory protein UreE; ureF (BH0256): Urease accessory protein UreF; ureG (BH0257): Urease accessory protein UreG; ureD (BH0258): Urease accessory protein UreD.
- tnrA. Site: TTGTAAGAAAATCTAACAT at -111 (score 5.4). Genes: tnrA (BH1494): Transcriptional regulator of nitrogen assimilation, MerR family.
- utrA-urtB-urtC-urtD-urtE. Sites: ATGTTATCTTTGATGACAA at -193 (score 5); TTGTTAGAAAAGATTACAG at -158 (score 4.6); ATGTAACGATTTCTAACGA at -89 (score 4.8). Genes: utrA (BH0251): Urea ABC transporter, urea binding protein; urtB (BH0250): Urea ABC transporter, permease protein UrtB; urtC (BH0249): Urea ABC transporter, permease protein UrtC; urtD (BH0248): Urea ABC transporter, ATPase protein UrtD; urtE (BH0247): Urea ABC transporter, ATPase protein UrtE.

Regulon: GlnR regulon
Biological process: Nitrogen assimilation
Effector: Feedback-inhibited GlnA, glutamine synthetase
Regulator family: MerR
Regulog: GlnR - Bacillales
